shikimate degradation II

Source: MetaCyc pathway diagram

Processes:
1. shikimate + NAD+ => NADH + 3-dehydroshikimate + H+
   catalysed by: QsuD
2. 3-dehydroshikimate => protocatechuate + H2O
   catalysed by: NCU06024; QuiC; QsuB; AsbF (needs or is activated by Mn2+) (inhibited by Zn2+); dehydroshikimate dehydratase

Identifier: PWY-6419
